Unraveling the molecular crosstalk between Atherosclerosis and COVID-19 comorbidity
Unraveling the molecular crosstalk between Atherosclerosis and COVID-19 comorbidity. Deepyaman Das, et al. Comput Biol Med. 2021 Jul;134:104459-104459. PMC8088080, F6

Overview of the major immunological signaling events linking atherosclerosis and COVID-19 in cardiomyocytes. In response to both dying cells and SARS-CoV-2, TLR4 and TLR2 might be initiating inflammatory response by activating MyD88. MyD88 might be either activating NF-κB pathway or by itself initiating release of pro-inflammatory cytokines – CXCL1, CXCL2, CXCL3, CXCL8 and IL-1β which leads to cytokine storm in cardiac tissue.

Automatic matches of the figure's words to Homo sapiens gene names (unchecked): TLR4, CXCL3, CXCL8, CXCL2, TLR2, MYD88, NIN, TRAF6
